Organism: Campylobacter jejuni (strain RM1221)

Sub-pathway: UMP from uracil
Step 1 of 1: Uracil phosphoribosyltransferase, gene upp (CJE1478), UniProt Q5HTC1, EC 2.4.2.9
  UMP + diphosphate = 5-phospho-alpha-D-ribose 1-diphosphate + uracil [RHEA:13017]
  Cofactors: Mg(2+)
  Regulation: Allosterically activated by GTP.
  Function: Catalyzes the conversion of uracil and 5-phospho-alpha-D-ribose 1-diphosphate (PRPP) to UMP and diphosphate.
  Evidence for the pathway: by sequence model

Pathway: UMP biosynthesis via salvage pathway (pyrimidine metabolism) in Campylobacter jejuni (strain RM1221).
